Organism: Shewanella putrefaciens CN-32
Source: RegPrecise 3
Regulator type: RNA regulatory element
Size: 1 genes in 1 operons
Method: comparative genomics reconstruction; positions are relative to the first gene's start codon

Regulated operons:
Operon ykkC
  Element: CTTAGGGACGACCCT... at -63 (score 44.3)
  ykkC (Sputcn32_1722): Quaternary ammonium compound-resistance protein sugE

Regulon: mini-ykkC regulon
Biological process: Multidrug resistance
Regulator family: RF01068
Regulog: mini-ykkC - Shewanellaceae
